Published model iRS1563: Dioxin degradation
Organism: Zea mays
2 reactions and 3 genes.
The model file names no subsystems; reactions are grouped by the subsystem or pathway that their identifiers have in BiGG, VMH, KEGG or MetaCyc, so a group may be only a fragment of its pathway.

- NADH + Oxygen + 2 H+ + Salicylate <-> H2O + NAD+ + CO2 + Catechol in the cytoplasm. salicylate,NADH:oxygen oxidoreductase (1-hydroxylating, decarboxylating), encoded by LOC100284244 [GRMZM2G380650] or GRMZM2G018724.
- NADH + Oxygen + 2 H+ + Salicylate <-> H2O + NAD+ + CO2 + Catechol in the plastid. salicylate,NADH:oxygen oxidoreductase (1-hydroxylating, decarboxylating), encoded by LOC542712 [GRMZM2G062396].